Pnldc1: innate immunity interactions
Curated in InnateDB. Organism: Mus musculus.

Stat4 interacts with Pnldc1 (transcriptional regulation; Pnldc1 dna). chromatin immunoprecipitation array, CD4-positive helper T cell, PMID 19710469